Pathway figure: TLR3-dependent activation of MyD88 signaling: TLR3 activation triggers endogenous ligands of TLR2 (HMGB1 and Hsp60) via the usage of the MyD88 signaling pathway
Paper: TLR3-Dependent Activation of TLR2 Endogenous Ligands via the MyD88 Signaling Pathway Augments the Innate Immune Response. Hellen S. Teixeira, et al. Cells. 2020 Aug;9(8):1910. PMC7464415, Figure 11
Text mining of the figure suggests these Homo sapiens genes: TLR2, TLR6, HMGB1, IL18, TNF

Caption: Schematic diagram of the TLR3-dependent activation of MyD88 signaling: TLR3 activation triggers endogenous ligands of TLR2 (HMGB1 and Hsp60) via the usage of the MyD88 signaling pathway. These endogenous TLR2 ligands then stimulate TLR2 signaling to augment the innate immune responses.
